# (R)-Chiral alcohol
KEGG compound C18355

Properties
* Formula: C16H15O5SR

Reactions
* Octaketide bicyclic intermediate + NADPH + H+ <=> (R)-Chiral alcohol + NADP+ (R09309, EC 1.1.1.-)
* (R)-Chiral alcohol <=> (R)-Hemiketal (R09310)

Pathways
* Biosynthesis of type II polyketide products (map01057)
* Biosynthesis of secondary metabolites (map01110)

Comment
* Generic compound in reaction hierarchy

Cross-references
* PubChem: 124489029
* ChEBI: 81701
